# kelch-like protein 1/4/5
KEGG ortholog K10442
Symbol: KLHL1_4_5

## Functional classification
- KEGG Orthology (KO) > Brite Hierarchies > Protein families: genetic information processing > Ubiquitin system
- Ubiquitin system > Ubiquitin ligases (E3) > Multi subunit Ring-finger type E3 > Cul3 complex > Adoptor and target recognizing subunit (BTB)

## Genes in model organisms
- Homo sapiens (human): KLHL5, KLHL4, KLHL1
- Mus musculus (house mouse): Klhl4, Klhl5, Klhl1
- Drosophila melanogaster (fruit fly): CG17754
- Rattus norvegicus (rat): Klhl1, Klhl5, Klhl4
- Danio rerio (zebrafish): klhl5

## References
- Seng S et al. KLHL1/MRP2 mediates neurite outgrowth in a glycogen synthase kinase 3beta-dependent manner. Mol Cell Biol 26:8371-84 (2006) doi:10.1128/MCB.02167-05
